Regulon: glnA regulon
Species: Cyanothece sp. PCC 8801
Database: RegPrecise 3
Biological process: Nitrogen assimilation
Effector: L-glutamine
Regulator family: RF01739
Regulog: glnA - Cyanobacteria
Regulator type: RNA regulatory element
Size: 1 genes in 1 operons
Method: comparative genomics reconstruction; positions are relative to the first gene's start codon

Regulated operons:
- cce_1045. Element: AATCGTTCATCCGCC... at -103 (score 47.2). Genes: cce_1045 (PCC8801_4348): hypothetical protein.
